MNXR122533: RXN-8883.c

Reaction: UDP + alpha-Chaconine + 2 H(+) = UDP-beta-L-rhamnose + beta-chaconine
Mass and charge balanced.
EC numbers: 2.4.1; 2.4.1.-

The same reaction in each source database:
- MetaCyc RXN-8883: UDP-beta-L-rhamnose + beta-chaconine => H+ + alpha-chaconine + UDP
- ModelSEED rxn25210 (RXN-8883.c): UDP-L-rhamnose + beta(1)-Chaconine = UDP + alpha-Chaconine
